Organism: Pseudomonas aeruginosa PAO1
Location: Unknown
General function: organic phosphonate metabolic process

Gene Ontology:
Process: organic phosphonate metabolic process

Protein: conserved hypothetical protein (PA3379); also called phnH